2-(4-Ethoxyphenyl)-5,6,7,8-tetramethoxy-4H-1-benzopyran-4-one
KEGG compound C14948

Properties:
* Formula: C21H22O7
* Exact mass: 386.1366
* Mol weight: 386.3952

Classification:
* Lipids > PK  Polyketides > PK12 Flavonoids > PK1211 Flavones and Flavonols

Cross-references:
* PubChem: 17395946
* ChEBI: 79472
* NIKKAJI: J2.790.761J
